Possible Homo sapiens genes, matched automatically to the figure's text: LTA, TEK, CD14, TRO, 100187907, TRA, TAL1, APP, MAK, AN, PROS1, TES
Possible Mus musculus genes, matched automatically to the figure's text: ag, Lta, Tek, Cd14, tch, te, Tro, Tal1, am, App, pl, Mak, ur, nd, Od, Pros1, Tes, da, Mp, bd

Caption: (a) Toll-like receptor signaling pathway adapted from KEGG (ID: hsa04620); (b) NF-kB signaling pathway adapted from KEGG (ID: hsa04064).
Paper: Exploring the Mechanism of Resveratrol in Reducing the Soft Tissue Damage of Osteoarthritis Based on Network Pharmacology and Experimental Pharmacology. Zhiyong Long, et al. Evid Based Complement Alternat Med. 2021;2021:9931957. PMC8505078, F6
Pathway figure: Exploring the Mechanism of Resveratrol in Reducing the Soft Tissue Damage of Osteoarthritis Based on Network Pharmacology and Experimental Pharmacology
